Schematic figure showing that all therapies that act predominantly to lower low-density lipoprotein (LDL) act via the LDL receptor pathway to up-regulate LDL receptors and thus increase LDL clearance
Low-density lipoproteins cause atherosclerotic cardiovascular disease. 1. Evidence from genetic, epidemiologic, and clinical studies. A consensus statement from the European Atherosclerosis Society Consensus Panel. Brian A. Ference, et al. Eur Heart J. 2017 Aug 21;38(32):2459-2472. PMC5837225, F4

Possible Homo sapiens genes, matched automatically to the figure's text: PCSK9, BCR, COG2
